Pathway figure: GHRP mechanism of action
Paper: Synthetic Growth Hormone-Releasing Peptides (GHRPs): A Historical Appraisal of the Evidences Supporting Their Cytoprotective Effects. Jorge Berlanga-Acosta, et al. Clin Med Insights Cardiol. 2017;11:1179546817694558. PMC5392015, F4
Candidate Homo sapiens genes, from OCR of the figure and alias matching: CD36, ACE, ACE2, TGFB1, IGF1, MTOR

Caption: GHRP mechanism of action. GHRPs are endowed with the ability to bind two different receptors that seem to mediate its cytoprotective and other pharmacological properties (GHS-R1a and CD36). The main biological properties/pharmacological actions of GHRP-6 as cyto- and cardioprotective candidates are summarized as follows: Inotropic: mediated by an elevation of Ca2+ influx via PLC/DAG/PKC, through the voltage-gated calcium channel, triggering Ca2+ release from thapsigargin-sensitive intracellular stores, which translated in a positive inotropic response without a chronotropic effect. Anti-fibrotic: via upregulation of PPARγ, which is followed by a transforming growth factor-beta (TGF-β), CTGF, and platelet-derived growth factor (PDGF) downregulation. Anti-inflammatory: blunts NFκB expression and activation. Cell survival: it involves the phosphatidylinositol 3-kinase/RAC-alpha serine/threonine-protein kinase (PI-3K/AKT1) pathway, as the induction of the hypoxia-inducible factor-1 alpha (HIF-1α). Cardioprotective: as shown, it involves different biological actions that converge to enhance cardiomyocytes survival. Vasodilatory: it seems to involve e-NOS upregulation and endothelin activity reduction. Anabolic: it is mediated by the IGF-1/AKT1 and mTOR pathway activity.
